Relations of Homo sapiens COL25A1 in Comparative Toxicogenomics Database, through Pathway Commons
This database curates links between chemicals and genes. Its gene-to-gene pairs are inferred by rule, often only because both genes are linked to the same chemical, so the cited papers may not show a direct effect.

COL25A1 is affected by Aflatoxin B2 alpha [PMID 30157460]; CGP 52608 [PMID 28238834]; S-(1,2-dichlorovinyl)-L-cysteine [PMID 35811015]; aflatoxin B1 [PMID 27153756, 30157460]; all-trans-retinoic acid [PMID 21934132]; benzo[a]pyrene [PMID 27901495]; bisphenol A [PMID 31601247]; fulvestrant [PMID 31601247]; geldanamycin [PMID 26705709]; lead(0) [PMID 28903495]; sodium arsenite [PMID 25879800]; valproic acid [PMID 23179753, 28001369].
COL25A1 is in a complex with RORA.